A KEGG ortholog group

Pathways
* Endocytosis (map04144)

Functional classification
* KEGG Orthology (KO) > Brite Hierarchies > Protein families: genetic information processing > Membrane trafficking
* KEGG Orthology (KO) > Brite Hierarchies > Protein families: genetic information processing > Ubiquitin system
* KEGG Orthology (KO) > Brite Hierarchies > Protein families: genetic information processing > Mitochondrial biogenesis
* Enzymes > 2. Transferases > 2.3  Acyltransferases > 2.3.2  Aminoacyltransferases > 2.3.2.27  RING-type E3 ubiquitin transferase
* Membrane trafficking > Endocytosis > Clathrin-mediated endocytosis > Ubiquitin E3 ligases
* Membrane trafficking > Autophagy > Mitophagy > PINK1-Parkin associated proteins
* Ubiquitin system > Ubiquitin ligases (E3) > Single Ring-finger type E3 > Other single Ring-finger type E3
* Mitochondrial biogenesis > Mitochondrial quality control factors > Mitophagy factors > Parkin-dependent mechanism factors

Name of this ortholog: E3 ubiquitin-protein ligase NRDP1
KEGG ortholog K11981
Symbol: RNF41, NRDP1
EC: 2.3.2.27

Genes in model organisms
* Homo sapiens (human): RNF41
* Mus musculus (house mouse): Rnf41
* Drosophila melanogaster (fruit fly): elgi, CG9014
* Rattus norvegicus (rat): Rnf41
* Danio rerio (zebrafish): rnf41

References
* Cao Z et al. Neuregulin-induced ErbB3 downregulation is mediated by a protein stability cascade involving the E3 ubiquitin ligase Nrdp1. Mol Cell Biol 27:2180-8 (2007) doi:10.1128/MCB.01245-06
* Yu F and Zhou J. Parkin is ubiquitinated by Nrdp1 and abrogates Nrdp1-induced oxidative stress. Neurosci Lett 440:4-8 (2008) doi:10.1016/j.neulet.2008.05.052
* Wang C et al. The E3 ubiquitin ligase Nrdp1 'preferentially' promotes TLR-mediated production of type I interferon. Nat Immunol 10:744-52 (2009) doi:10.1038/ni.1742
